COMMD5 (COMM domain containing 5)
Signalling relations curated in SPIKE. Organism: Homo sapiens.

Interacts with: COMMD1 [PMID 15799966]